PHLDA1
Type: protein
Organism: Homo sapiens
Identifier: Q8WV24
Protein name: Pleckstrin homology-like domain family A member 1

Curated causal relations that act on it:
1. AURKA (Aurora kinase A) destabilizes PHLDA1 by phosphorylation at Ser95 (PLCLLRVsLLCALRA).
  Evidence (PMID 21807936; Homo sapiens, MDA-MB-157 cell): Aurora A directly phosphorylates PHLDA1 leading to its degradation. Aurora A phosphorylates PHLDA1 at Ser 98.